Fatty acid metabolism (hexadecanoic acid; c16:0) in Acinetobacter baumannii ATCC 19606 = CIP 70.34 = JCM 6841
Subsystem of Curated model of A. baumannii ATCC 19606 (BioModels MODEL2406250008), a genome-scale metabolic model of Acinetobacter baumannii ATCC 19606 = CIP 70.34 = JCM 6841. It holds 1 reaction and 24 genes.

1. oxidation of hexadecanoic acid, EC 6.2.1.3, 1.3.99.-, 1.3.99.3, 1.3.99.13, 4.2.1.17, 1.1.1.35, 2.3.1.16, 2.3.1.9, 1.3.99.7
   Hexadecanoic acid + 8 CoA + 7 FAD + 7 NAD+ + ATP -> 8 Acetyl-CoA + 7 FADH2 + 7 NADH + AMP + Diphosphate  (cytoplasm)
   Genes: PROKKA_00477 and (PROKKA_03590 or PROKKA_02492 or PROKKA_00821) and PROKKA_02218 and (PROKKA_03336 or PROKKA_00914) and (PROKKA_02348 or PROKKA_01590 or PROKKA_03335) and (PROKKA_00996 or PROKKA_00568 or PROKKA_03338 or PROKKA_03672 or PROKKA_03728 or PROKKA_03089 or PROKKA_01638 or PROKKA_02023 or PROKKA_03742 or PROKKA_03721 or PROKKA_03671 or PROKKA_00204 or PROKKA_00821 or PROKKA_00997) and PROKKA_00822